Curated chemical-gene interactions, Comparative Toxicogenomics Database
Organism: Xenopus laevis

Interactions in context:
- the compound inhibits the reaction [[6-fluorotestosterone co-treated with Norgestrel] binds to and results in increased activity of AR.L protein] (PMID 33049310)
- the compound binds to and results in increased activity of ESR2.L protein (PMID 33049310)

Compound: triflumizol (MeSH C053549)
